Glycerophospholipid Metabolism in Shigella sonnei Ss046 (part 1 of 2)
Subsystem of iSSON_1240, a genome-scale metabolic model of Shigella sonnei Ss046. It holds 246 reactions and 24 genes.

1. Acyl-(acyl carrier protein):phosphate acyltransferase (C12:0) (ACPPAT120)
   Dodecanoyl-ACP (n-C12:0ACP) + H+ + Phosphate -> Acyl carrier protein + Dodecanoly-phosphate (n-C12:0)  (cytosol)
   Genes: acpP [SSON_1114] and plsX [SSON_1110]

2. Acyl-phosphate:glycerol-3-phosphate acyltransferase (C12:0) (APG3PAT120)
   Dodecanoly-phosphate (n-C12:0) + Glycerol 3-phosphate -> 1-dodecanoyl-sn-glycerol 3-phosphate + H+ + Phosphate  (cytosol)
   Genes: ygiH [SSON_3196]

3. 1-tetradecanoyl-sn-glycerol 3-phosphate O-acyltransferase (n-C12:0) (AGPAT120), EC 2.3.1.51
   1-dodecanoyl-sn-glycerol 3-phosphate + Dodecanoyl-ACP (n-C12:0ACP) -> Acyl carrier protein + 1,2-didodecanoyl-sn-glycerol 3-phosphate  (cytosol)
   Genes: plsC [SSON_3160]

4. CDP-diacylglycerol synthetase (n-C12:0) (DASYN120), EC 2.7.7.41
   CTP + H+ + 1,2-didodecanoyl-sn-glycerol 3-phosphate -> CDP-1,2-didodecanoylglycerol + Diphosphate  (cytosol)
   Genes: cdsA [SSON_0187]

5. CDP-Diacylglycerol pyrophostatase (n-C12:0) (CDAPPA120), EC 3.6.1.26
   CDP-1,2-didodecanoylglycerol + H2O -> CMP + 2 H+ + 1,2-didodecanoyl-sn-glycerol 3-phosphate  (cytosol)
   Genes: cdh [SSON_4087]

6. Phosphatidate phosphatase (n-C12:0) (PAPA120)
   H2O + 1,2-didodecanoyl-sn-glycerol 3-phosphate -> 1,2-Diacyl-sn-glycerol (didodecanoyl, n-C12:0) + Phosphate  (cytosol)
   Genes: pgpB [SSON_1862]

7. Diacylglycerol kinase (n-C12:0) (DAGK120)
   1,2-Diacyl-sn-glycerol (didodecanoyl, n-C12:0) + ATP -> ADP + H+ + 1,2-didodecanoyl-sn-glycerol 3-phosphate  (cytosol)
   Genes: dgkA [SSON_4222]

8. Phosphatidylglycerol synthase (n-C12:0) (PGSA120), EC 2.7.8.5
   CDP-1,2-didodecanoylglycerol + Glycerol 3-phosphate -> CMP + H+ + Phosphatidylglycerophosphate (didodecanoyl, n-C12:0)  (cytosol)
   Genes: pgsA [SSON_1206]

9. Phosphatidylglycerol phosphate phosphatase (n-C14:0) (PGPP120), EC 3.1.3.27
   H2O + Phosphatidylglycerophosphate (didodecanoyl, n-C12:0) -> Phosphatidylglycerol (didodecanoyl, n-C12:0) + Phosphate  (cytosol)
   Genes: pgpB [SSON_1862] or pgpA [SSON_0395]

10. Lysophospholipase L2 (acyltransferase, 2-acyl-glycerophosphoethanolamine, n-C12:0) (LPLIPAL2ATE120)
   2-Acyl-sn-glycero-3-phosphoethanolamine (n-C12:0) + Phosphatidylglycerol (didodecanoyl, n-C12:0) -> Acyl phosphatidylglycerol (n-C12:0) + Sn-Glycero-3-phosphoethanolamine  (cytosol)
   Genes: pldB [SSON_3999]

11. Glycerophosphodiester phosphodiesterase (Glycerophosphoethanolamine) (GPDDA2), EC 3.1.4.46, 3.1.4.2
   Sn-Glycero-3-phosphoethanolamine + H2O -> Ethanolamine + Glycerol 3-phosphate + H+  (cytosol)
   Genes: ugpQ [SSON_3687]

12. Acyl-phosphate:glycerol-3-phosphate acyltransferase (C14:0) (APG3PAT140)
   Glycerol 3-phosphate + Tetradecanoyl-phosphate (n-C14:0) -> 1-tetradecanoyl-sn-glycerol 3-phosphate + H+ + Phosphate  (cytosol)
   Genes: ygiH [SSON_3196]

13. 1-tetradecanoyl-sn-glycerol 3-phosphate O-acyltransferase (n-C14:0) (AGPAT140), EC 2.3.1.51
   1-tetradecanoyl-sn-glycerol 3-phosphate + Myristoyl-ACP (n-C14:0ACP) -> Acyl carrier protein + 1,2-ditetradecanoyl-sn-glycerol 3-phosphate  (cytosol)
   Genes: plsC [SSON_3160]

14. CDP-diacylglycerol synthetase (n-C14:0) (DASYN140), EC 2.7.7.41
   CTP + H+ + 1,2-ditetradecanoyl-sn-glycerol 3-phosphate -> CDP-1,2-ditetradecanoylglycerol + Diphosphate  (cytosol)
   Genes: cdsA [SSON_0187]

15. CDP-Diacylglycerol pyrophostatase (n-C14:0) (CDAPPA140), EC 3.6.1.26
   CDP-1,2-ditetradecanoylglycerol + H2O -> CMP + 2 H+ + 1,2-ditetradecanoyl-sn-glycerol 3-phosphate  (cytosol)
   Genes: cdh [SSON_4087]

16. Phosphatidate phosphatase (n-C14:0) (PAPA140)
   H2O + 1,2-ditetradecanoyl-sn-glycerol 3-phosphate -> 1,2-Diacyl-sn-glycerol (ditetradecanoyl, n-C14:0) + Phosphate  (cytosol)
   Genes: pgpB [SSON_1862]

17. Diacylglycerol kinase (n-C14:0) (DAGK140)
   1,2-Diacyl-sn-glycerol (ditetradecanoyl, n-C14:0) + ATP -> ADP + H+ + 1,2-ditetradecanoyl-sn-glycerol 3-phosphate  (cytosol)
   Genes: dgkA [SSON_4222]

18. Phosphatidylglycerol synthase (n-C14:0) (PGSA140)
   CDP-1,2-ditetradecanoylglycerol + Glycerol 3-phosphate -> CMP + H+ + Phosphatidylglycerophosphate (ditetradecanoyl, n-C14:0)  (cytosol)
   Genes: pgsA [SSON_1206]

19. Phosphatidylglycerol phosphate phosphatase (n-C14:0) (PGPP140)
   H2O + Phosphatidylglycerophosphate (ditetradecanoyl, n-C14:0) -> Phosphatidylglycerol (ditetradecanoyl, n-C14:0) + Phosphate  (cytosol)
   Genes: pgpB [SSON_1862] or pgpA [SSON_0395]

20. Lysophospholipase L2 (acyltransferase, 2-acyl-glycerophosphoethanolamine, n-C14:0) (LPLIPAL2ATE140)
   2-Acyl-sn-glycero-3-phosphoethanolamine (n-C14:0) + Phosphatidylglycerol (ditetradecanoyl, n-C14:0) -> Acyl phosphatidylglycerol (n-C14:0) + Sn-Glycero-3-phosphoethanolamine  (cytosol)
   Genes: pldB [SSON_3999]

21. Lysophospholipase L2 (acyltransferase, 2-acyl-glycerophosphoglycerol, n-C14:0) (LPLIPAL2ATG140)
   2-Acyl-sn-glycero-3-phosphoglycerol (n-C14:0) + Phosphatidylglycerol (ditetradecanoyl, n-C14:0) -> Acyl phosphatidylglycerol (n-C14:0) + Glycerophosphoglycerol  (cytosol)
   Genes: pldB [SSON_3999]

22. Glycerophosphodiester phosphodiesterase (Glycerophosphoglycerol) (GPDDA4), EC 3.1.4.46
   Glycerophosphoglycerol + H2O -> Glycerol 3-phosphate + Glycerol + H+  (cytosol)
   Genes: ugpQ [SSON_3687]

23. Acyl-phosphate:glycerol-3-phosphate acyltransferase (C14:1) (APG3PAT141)
   Glycerol 3-phosphate + Tetradecanoyl-phosphate (n-C14:1) -> 1-tetradec-7-enoyl-sn-glycerol 3-phosphate + H+ + Phosphate  (cytosol)
   Genes: ygiH [SSON_3196]

24. 1-tetradec-7-enoyl-sn-glycerol 3-phosphate O-acyltransferase (n-C14:1) (AGPAT141), EC 2.3.1.51
   1-tetradec-7-enoyl-sn-glycerol 3-phosphate + Cis-tetradec-7-enoyl-[acyl-carrier protein] (n-C14:1) -> Acyl carrier protein + 1,2-ditetradec-7-enoyl-sn-glycerol 3-phosphate  (cytosol)
   Genes: plsC [SSON_3160]

25. CDP-diacylglycerol synthetase (n-C14:1) (DASYN141), EC 2.7.7.41
   CTP + H+ + 1,2-ditetradec-7-enoyl-sn-glycerol 3-phosphate -> CDP-1,2-ditetradec-7-enoylglycerol + Diphosphate  (cytosol)
   Genes: cdsA [SSON_0187]

26. CDP-Diacylglycerol pyrophostatase (n-C14:1) (CDAPPA141), EC 3.6.1.26
   CDP-1,2-ditetradec-7-enoylglycerol + H2O -> CMP + 2 H+ + 1,2-ditetradec-7-enoyl-sn-glycerol 3-phosphate  (cytosol)
   Genes: cdh [SSON_4087]

27. Phosphatidate phosphatase (n-C14:1) (PAPA141)
   H2O + 1,2-ditetradec-7-enoyl-sn-glycerol 3-phosphate -> 1,2-Diacyl-sn-glycerol (ditetradec-7-enoyl, n-C14:1) + Phosphate  (cytosol)
   Genes: pgpB [SSON_1862]

28. Diacylglycerol kinase (n-C14:1) (DAGK141)
   1,2-Diacyl-sn-glycerol (ditetradec-7-enoyl, n-C14:1) + ATP -> ADP + H+ + 1,2-ditetradec-7-enoyl-sn-glycerol 3-phosphate  (cytosol)
   Genes: dgkA [SSON_4222]

29. Phosphatidylglycerol synthase (n-C14:1) (PGSA141)
   CDP-1,2-ditetradec-7-enoylglycerol + Glycerol 3-phosphate -> CMP + H+ + Phosphatidylglycerophosphate (ditetradec-7-enoyl, n-C14:1)  (cytosol)
   Genes: pgsA [SSON_1206]

30. Phosphatidylglycerol phosphate phosphatase (n-C14:1) (PGPP141)
   H2O + Phosphatidylglycerophosphate (ditetradec-7-enoyl, n-C14:1) -> Phosphatidylglycerol (ditetradec-7-enoyl, n-C14:1) + Phosphate  (cytosol)
   Genes: pgpB [SSON_1862] or pgpA [SSON_0395]

31. Lysophospholipase L2 (acyltransferase, 2-acyl-glycerophosphoethanolamine, n-C14:1) (LPLIPAL2ATE141)
   2-Acyl-sn-glycero-3-phosphoethanolamine (n-C14:1) + Phosphatidylglycerol (ditetradec-7-enoyl, n-C14:1) -> Acyl phosphatidylglycerol (n-C14:1) + Sn-Glycero-3-phosphoethanolamine  (cytosol)
   Genes: pldB [SSON_3999]

32. Lysophospholipase L2 (acyltransferase, 2-acyl-glycerophosphoglycerol, n-C14:1) (LPLIPAL2ATG141)
   2-Acyl-sn-glycero-3-phosphoglycerol (n-C14:1) + Phosphatidylglycerol (ditetradec-7-enoyl, n-C14:1) -> Acyl phosphatidylglycerol (n-C14:1) + Glycerophosphoglycerol  (cytosol)
   Genes: pldB [SSON_3999]

33. Phosphatidylserine syntase (n-C14:1) (PSSA141)
   CDP-1,2-ditetradec-7-enoylglycerol + L-Serine -> CMP + H+ + Phosphatidylserine (ditetradec-7-enoyl, n-C14:1)  (cytosol)
   Genes: pssA [SSON_2711]

34. Phosphatidylserine decarboxylase (n-C14:1) (PSD141)
   H+ + Phosphatidylserine (ditetradec-7-enoyl, n-C14:1) -> CO2 + Phosphatidylethanolamine (ditetradec-7-enoyl, n-C14:1)  (cytosol)
   Genes: psd [SSON_4345]

35. Acyl-phosphate:glycerol-3-phosphate acyltransferase (C16:0) (APG3PAT160)
   Glycerol 3-phosphate + Hexadecanoyl-phosphate (n-C16:0) -> 1-hexadecanoyl-sn-glycerol 3-phosphate + H+ + Phosphate  (cytosol)
   Genes: ygiH [SSON_3196]

36. 1-hexadecanoyl-sn-glycerol 3-phosphate O-acyltransferase (n-C16:0) (AGPAT160), EC 2.3.1.51
   1-hexadecanoyl-sn-glycerol 3-phosphate + Palmitoyl-ACP (n-C16:0ACP) -> Acyl carrier protein + 1,2-dihexadecanoyl-sn-glycerol 3-phosphate  (cytosol)
   Genes: plsC [SSON_3160]

37. CDP-diacylglycerol synthetase (n-C16:0) (DASYN160), EC 2.7.7.41
   CTP + H+ + 1,2-dihexadecanoyl-sn-glycerol 3-phosphate -> CDP-1,2-dihexadecanoylglycerol + Diphosphate  (cytosol)
   Genes: cdsA [SSON_0187]

38. CDP-Diacylglycerol pyrophostatase (n-C16:0) (CDAPPA160), EC 3.6.1.26
   CDP-1,2-dihexadecanoylglycerol + H2O -> CMP + 2 H+ + 1,2-dihexadecanoyl-sn-glycerol 3-phosphate  (cytosol)
   Genes: cdh [SSON_4087]

39. Phosphatidate phosphatase (n-C16:0) (PAPA160), EC 3.1.3.4
   H2O + 1,2-dihexadecanoyl-sn-glycerol 3-phosphate -> 1,2-Diacyl-sn-glycerol (dihexadecanoyl, n-C16:0) + Phosphate  (cytosol)
   Genes: pgpB [SSON_1862]

40. Diacylglycerol kinase (n-C16:0) (DAGK160), EC 2.7.1.107
   1,2-Diacyl-sn-glycerol (dihexadecanoyl, n-C16:0) + ATP -> ADP + H+ + 1,2-dihexadecanoyl-sn-glycerol 3-phosphate  (cytosol)
   Genes: dgkA [SSON_4222]

41. Phosphatidylglycerol synthase (n-C16:0) (PGSA160), EC 2.7.8.5
   CDP-1,2-dihexadecanoylglycerol + Glycerol 3-phosphate -> CMP + H+ + Phosphatidylglycerophosphate (dihexadecanoyl, n-C16:0)  (cytosol)
   Genes: pgsA [SSON_1206]

42. Phosphatidylglycerol phosphate phosphatase (n-C16:0) (PGPP160), EC 3.1.3.27
   H2O + Phosphatidylglycerophosphate (dihexadecanoyl, n-C16:0) -> Phosphatidylglycerol (dihexadecanoyl, n-C16:0) + Phosphate  (cytosol)
   Genes: pgpA [SSON_0395] or pgpB [SSON_1862]

43. Lysophospholipase L2 (acyltransferase, 2-acyl-glycerophosphoethanolamine, n-C16:0) (LPLIPAL2ATE160)
   2-Acyl-sn-glycero-3-phosphoethanolamine (n-C16:0) + Phosphatidylglycerol (dihexadecanoyl, n-C16:0) -> Acyl phosphatidylglycerol (n-C16:0) + Sn-Glycero-3-phosphoethanolamine  (cytosol)
   Genes: pldB [SSON_3999]

44. Lysophospholipase L2 (acyltransferase, 2-acyl-glycerophosphoglycerol, n-C16:0) (LPLIPAL2ATG160)
   2-Acyl-sn-glycero-3-phosphoglycerol (n-C16:0) + Phosphatidylglycerol (dihexadecanoyl, n-C16:0) -> Acyl phosphatidylglycerol (n-C16:0) + Glycerophosphoglycerol  (cytosol)
   Genes: pldB [SSON_3999]

45. Phosphatidylserine syntase (n-C16:0) (PSSA160), EC 2.7.8.8
   CDP-1,2-dihexadecanoylglycerol + L-Serine -> CMP + H+ + Phosphatidylserine (dihexadecanoyl, n-C16:0)  (cytosol)
   Genes: pssA [SSON_2711]

46. Phosphatidylserine decarboxylase (n-C16:0) (PSD160), EC 4.1.1.65
   H+ + Phosphatidylserine (dihexadecanoyl, n-C16:0) -> CO2 + Phosphatidylethanolamine (dihexadecanoyl, n-C16:0)  (cytosol)
   Genes: psd [SSON_4345]

47. Acyl-phosphate:glycerol-3-phosphate acyltransferase (C16:1) (APG3PAT161)
   Glycerol 3-phosphate + Hexadecanoyl-phosphate (n-C16:1) -> 1-hexadec-9-enoyl-sn-glycerol 3-phosphate + H+ + Phosphate  (cytosol)
   Genes: ygiH [SSON_3196]

48. 1-hexadec-7-enoyl-sn-glycerol 3-phosphate O-acyltransferase (n-C16:1) (AGPAT161), EC 2.3.1.51
   1-hexadec-9-enoyl-sn-glycerol 3-phosphate + Cis-hexadec-9-enoyl-[acyl-carrier protein] (n-C16:1) -> Acyl carrier protein + 1,2-dihexadec-9-enoyl-sn-glycerol 3-phosphate  (cytosol)
   Genes: plsC [SSON_3160]

49. CDP-diacylglycerol synthetase (n-C16:1) (DASYN161), EC 2.7.7.41
   CTP + H+ + 1,2-dihexadec-9-enoyl-sn-glycerol 3-phosphate -> CDP-1,2-dihexadec-9-enoylglycerol + Diphosphate  (cytosol)
   Genes: cdsA [SSON_0187]

50. CDP-Diacylglycerol pyrophostatase (n-C16:1) (CDAPPA161), EC 3.6.1.26
   CDP-1,2-dihexadec-9-enoylglycerol + H2O -> CMP + 2 H+ + 1,2-dihexadec-9-enoyl-sn-glycerol 3-phosphate  (cytosol)
   Genes: cdh [SSON_4087]

51. Phosphatidate phosphatase (n-C16:1) (PAPA161)
   H2O + 1,2-dihexadec-9-enoyl-sn-glycerol 3-phosphate -> 1,2-Diacyl-sn-glycerol (dihexadec-9-enoyl, n-C16:1) + Phosphate  (cytosol)
   Genes: pgpB [SSON_1862]

52. Diacylglycerol kinase (n-C16:1) (DAGK161)
   1,2-Diacyl-sn-glycerol (dihexadec-9-enoyl, n-C16:1) + ATP -> ADP + H+ + 1,2-dihexadec-9-enoyl-sn-glycerol 3-phosphate  (cytosol)
   Genes: dgkA [SSON_4222]

53. Phosphatidylglycerol synthase (n-C16:1) (PGSA161), EC 2.7.8.5
   CDP-1,2-dihexadec-9-enoylglycerol + Glycerol 3-phosphate -> CMP + H+ + Phosphatidylglycerophosphate (dihexadec-9-enoyl, n-C16:1)  (cytosol)
   Genes: pgsA [SSON_1206]

54. Phosphatidylglycerol phosphate phosphatase (n-C16:1) (PGPP161), EC 3.1.3.27
   H2O + Phosphatidylglycerophosphate (dihexadec-9-enoyl, n-C16:1) -> Phosphatidylglycerol (dihexadec-9-enoyl, n-C16:1) + Phosphate  (cytosol)
   Genes: pgpB [SSON_1862] or pgpA [SSON_0395]

55. Cyclopropane fatty acid synthase (Phosphatidylglycerol, n-C16:0) (CFAS160G), EC 2.1.1.79
   2 S-Adenosyl-L-methionine + Phosphatidylglycerol (dihexadec-9-enoyl, n-C16:1) -> 2 S-Adenosyl-L-homocysteine + Cyclopropane phosphatidylglycerol (dihexadec-9,10-cyclo-anoyl, n-C16:0 cyclo) + 2 H+  (cytosol)
   Genes: cfa [SSON_1495]

56. Lysophospholipase L2 (acyltransferase, 2-acyl-glycerophosphoethanolamine, n-C16:1) (LPLIPAL2ATE161)
   2-Acyl-sn-glycero-3-phosphoethanolamine (n-C16:1) + Phosphatidylglycerol (dihexadec-9-enoyl, n-C16:1) -> Acyl phosphatidylglycerol (n-C16:1) + Sn-Glycero-3-phosphoethanolamine  (cytosol)
   Genes: pldB [SSON_3999]

57. Lysophospholipase L2 (acyltransferase, 2-acyl-glycerophosphoglycerol, n-C16:1) (LPLIPAL2ATG161)
   2-Acyl-sn-glycero-3-phosphoglycerol (n-C16:1) + Phosphatidylglycerol (dihexadec-9-enoyl, n-C16:1) -> Acyl phosphatidylglycerol (n-C16:1) + Glycerophosphoglycerol  (cytosol)
   Genes: pldB [SSON_3999]

58. Phosphatidylserine syntase (n-C16:1) (PSSA161), EC 2.7.8.8
   CDP-1,2-dihexadec-9-enoylglycerol + L-Serine -> CMP + H+ + Phosphatidylserine (dihexadec-9-enoyl, n-C16:1)  (cytosol)
   Genes: pssA [SSON_2711]

59. Phosphatidylserine decarboxylase (n-C16:1) (PSD161), EC 4.1.1.65
   H+ + Phosphatidylserine (dihexadec-9-enoyl, n-C16:1) -> CO2 + Phosphatidylethanolamine (dihexadec-9enoyl, n-C16:1)  (cytosol)
   Genes: psd [SSON_4345]

60. Cyclopropane fatty acid synthase (Phosphatidylethanolamine, n-C16:0) (CFAS160E), EC 2.1.1.79
   2 S-Adenosyl-L-methionine + Phosphatidylethanolamine (dihexadec-9enoyl, n-C16:1) -> 2 S-Adenosyl-L-homocysteine + Cyclopropane phosphatidylethanolamine (dihexadec-9,10-cyclo-anoyl, n-C16:0 cyclo) + 2 H+  (cytosol)
   Genes: cfa [SSON_1495]

61. Acyl-phosphate:glycerol-3-phosphate acyltransferase (C18:0) (APG3PAT180)
   Glycerol 3-phosphate + Octadecanoyl-phosphate (n-C18:0) -> 1-octadecanoyl-sn-glycerol 3-phosphate + H+ + Phosphate  (cytosol)
   Genes: ygiH [SSON_3196]

62. 1-octadecanoyl-sn-glycerol 3-phosphate O-acyltransferase (n-C18:0) (AGPAT180), EC 2.3.1.51
   1-octadecanoyl-sn-glycerol 3-phosphate + Octadecanoyl-ACP (n-C18:0ACP) -> Acyl carrier protein + 1,2-dioctadecanoyl-sn-glycerol 3-phosphate  (cytosol)
   Genes: plsC [SSON_3160]

63. CDP-diacylglycerol synthetase (n-C18:0) (DASYN180), EC 2.7.7.41
   CTP + H+ + 1,2-dioctadecanoyl-sn-glycerol 3-phosphate -> CDP-1,2-dioctadecanoylglycerol + Diphosphate  (cytosol)
   Genes: cdsA [SSON_0187]

64. CDP-Diacylglycerol pyrophostatase (n-C18:0) (CDAPPA180), EC 3.6.1.26
   CDP-1,2-dioctadecanoylglycerol + H2O -> CMP + 2 H+ + 1,2-dioctadecanoyl-sn-glycerol 3-phosphate  (cytosol)
   Genes: cdh [SSON_4087]

65. Phosphatidate phosphatase (n-C18:0) (PAPA180)
   H2O + 1,2-dioctadecanoyl-sn-glycerol 3-phosphate -> 1,2-Diacyl-sn-glycerol (dioctadecanoyl, n-C18:0) + Phosphate  (cytosol)
   Genes: pgpB [SSON_1862]

66. Diacylglycerol kinase (n-C18:0) (DAGK180)
   1,2-Diacyl-sn-glycerol (dioctadecanoyl, n-C18:0) + ATP -> ADP + H+ + 1,2-dioctadecanoyl-sn-glycerol 3-phosphate  (cytosol)
   Genes: dgkA [SSON_4222]

67. Phosphatidylglycerol synthase (n-C18:0) (PGSA180), EC 2.7.8.5
   CDP-1,2-dioctadecanoylglycerol + Glycerol 3-phosphate -> CMP + H+ + Phosphatidylglycerophosphate (dioctadecanoyl, n-C18:0)  (cytosol)
   Genes: pgsA [SSON_1206]

68. Phosphatidylglycerol phosphate phosphatase (n-C18:0) (PGPP180), EC 3.1.3.27
   H2O + Phosphatidylglycerophosphate (dioctadecanoyl, n-C18:0) -> Phosphatidylglycerol (dioctadecanoyl, n-C18:0) + Phosphate  (cytosol)
   Genes: pgpA [SSON_0395] or pgpB [SSON_1862]

69. Lysophospholipase L2 (acyltransferase, 2-acyl-glycerophosphoethanolamine, n-C18:0) (LPLIPAL2ATE180)
   2-Acyl-sn-glycero-3-phosphoethanolamine (n-C18:0) + Phosphatidylglycerol (dioctadecanoyl, n-C18:0) -> Acyl phosphatidylglycerol (n-C18:0) + Sn-Glycero-3-phosphoethanolamine  (cytosol)
   Genes: pldB [SSON_3999]

70. Lysophospholipase L2 (acyltransferase, 2-acyl-glycerophosphoglycerol, n-C18:0) (LPLIPAL2ATG180)
   2-Acyl-sn-glycero-3-phosphoglycerol (n-C18:0) + Phosphatidylglycerol (dioctadecanoyl, n-C18:0) -> Acyl phosphatidylglycerol (n-C18:0) + Glycerophosphoglycerol  (cytosol)
   Genes: pldB [SSON_3999]

71. Phosphatidylserine syntase (n-C18:0) (PSSA180), EC 2.7.8.8
   CDP-1,2-dioctadecanoylglycerol + L-Serine -> CMP + H+ + Phosphatidylserine (dioctadecanoyl, n-C18:0)  (cytosol)
   Genes: pssA [SSON_2711]

72. Phosphatidylserine decarboxylase (n-C18:0) (PSD180), EC 4.1.1.65
   H+ + Phosphatidylserine (dioctadecanoyl, n-C18:0) -> CO2 + Phosphatidylethanolamine (dioctadecanoyl, n-C18:0)  (cytosol)
   Genes: psd [SSON_4345]

73. Acyl-phosphate:glycerol-3-phosphate acyltransferase (C18:1) (APG3PAT181)
   Glycerol 3-phosphate + Octadecanoyl-phosphate (n-C18:1) -> 1-octadec-11-enoyl-sn-glycerol 3-phosphate + H+ + Phosphate  (cytosol)
   Genes: ygiH [SSON_3196]

74. 1-octadec-7-enoyl-sn-glycerol 3-phosphate O-acyltransferase (n-C18:1) (AGPAT181), EC 2.3.1.51
   1-octadec-11-enoyl-sn-glycerol 3-phosphate + Cis-octadec-11-enoyl-[acyl-carrier protein] (n-C18:1) -> Acyl carrier protein + 1,2-dioctadec-11-enoyl-sn-glycerol 3-phosphate  (cytosol)
   Genes: plsC [SSON_3160]

75. CDP-diacylglycerol synthetase (n-C18:1) (DASYN181), EC 2.7.7.41
   CTP + H+ + 1,2-dioctadec-11-enoyl-sn-glycerol 3-phosphate -> CDP-1,2-dioctadec-11-enoylglycerol + Diphosphate  (cytosol)
   Genes: cdsA [SSON_0187]

76. CDP-Diacylglycerol pyrophostatase (n-C18:1) (CDAPPA181), EC 3.6.1.26
   CDP-1,2-dioctadec-11-enoylglycerol + H2O -> CMP + 2 H+ + 1,2-dioctadec-11-enoyl-sn-glycerol 3-phosphate  (cytosol)
   Genes: cdh [SSON_4087]

77. Phosphatidate phosphatase (n-C18:1) (PAPA181)
   H2O + 1,2-dioctadec-11-enoyl-sn-glycerol 3-phosphate -> 1,2-Diacyl-sn-glycerol (dioctadec-11-enoyl, n-C18:1) + Phosphate  (cytosol)
   Genes: pgpB [SSON_1862]

78. Diacylglycerol kinase (n-C18:1) (DAGK181)
   1,2-Diacyl-sn-glycerol (dioctadec-11-enoyl, n-C18:1) + ATP -> ADP + H+ + 1,2-dioctadec-11-enoyl-sn-glycerol 3-phosphate  (cytosol)
   Genes: dgkA [SSON_4222]

79. Phosphatidylglycerol synthase (n-C18:1) (PGSA181), EC 2.7.8.5
   CDP-1,2-dioctadec-11-enoylglycerol + Glycerol 3-phosphate -> CMP + H+ + Phosphatidylglycerophosphate (dioctadec-11-enoyl, n-C18:1)  (cytosol)
   Genes: pgsA [SSON_1206]

80. Phosphatidylglycerol phosphate phosphatase (n-C18:1) (PGPP181), EC 3.1.3.27
   H2O + Phosphatidylglycerophosphate (dioctadec-11-enoyl, n-C18:1) -> Phosphatidylglycerol (dioctadec-11-enoyl, n-C18:1) + Phosphate  (cytosol)
   Genes: pgpB [SSON_1862] or pgpA [SSON_0395]

81. Cyclopropane fatty acid synthase (Phosphatidylglycerol, n-C18:0) (CFAS180G), EC 2.1.1.79
   2 S-Adenosyl-L-methionine + Phosphatidylglycerol (dioctadec-11-enoyl, n-C18:1) -> 2 S-Adenosyl-L-homocysteine + Cyclopropane phosphatidylglycerol (dioctadec-11,12-cyclo-anoyl, n-C18:0 cyclo) + 2 H+  (cytosol)
   Genes: cfa [SSON_1495]

82. Lysophospholipase L2 (acyltransferase, 2-acyl-glycerophosphoethanolamine, n-C18:1) (LPLIPAL2ATE181)
   2-Acyl-sn-glycero-3-phosphoethanolamine (n-C18:1) + Phosphatidylglycerol (dioctadec-11-enoyl, n-C18:1) -> Acyl phosphatidylglycerol (n-C18:1) + Sn-Glycero-3-phosphoethanolamine  (cytosol)
   Genes: pldB [SSON_3999]

83. Lysophospholipase L2 (acyltransferase, 2-acyl-glycerophosphoglycerol, n-C18:1) (LPLIPAL2ATG181)
   2-Acyl-sn-glycero-3-phosphoglycerol (n-C18:1) + Phosphatidylglycerol (dioctadec-11-enoyl, n-C18:1) -> Acyl phosphatidylglycerol (n-C18:1) + Glycerophosphoglycerol  (cytosol)
   Genes: pldB [SSON_3999]

84. Phosphatidylserine syntase (n-C18:1) (PSSA181), EC 2.7.8.8
   CDP-1,2-dioctadec-11-enoylglycerol + L-Serine -> CMP + H+ + Phosphatidylserine (dioctadec-11-enoyl, n-C18:1)  (cytosol)
   Genes: pssA [SSON_2711]

85. Phosphatidylserine decarboxylase (n-C18:1) (PSD181), EC 4.1.1.65
   H+ + Phosphatidylserine (dioctadec-11-enoyl, n-C18:1) -> CO2 + Phosphatidylethanolamine (dioctadec-11-enoyl, n-C18:1)  (cytosol)
   Genes: psd [SSON_4345]

86. Cyclopropane fatty acid synthase (Phosphatidylethanolamine, n-C18:0) (CFAS180E), EC 2.1.1.79
   2 S-Adenosyl-L-methionine + Phosphatidylethanolamine (dioctadec-11-enoyl, n-C18:1) -> 2 S-Adenosyl-L-homocysteine + Cyclopropane phosphatidylethanolamine (dioctadec-11,12-cyclo-anoyl, n-C18:0 cyclo) + 2 H+  (cytosol)
   Genes: cfa [SSON_1495]

87. Glycerol-3-phosphate acyltransferase (C12:0) (G3PAT120), EC 2.3.1.15
   Dodecanoyl-ACP (n-C12:0ACP) + Glycerol 3-phosphate -> 1-dodecanoyl-sn-glycerol 3-phosphate + Acyl carrier protein  (cytosol)
   Genes: acpP [SSON_1114] and plsB [SSON_4221]

88. Glycerol-3-phosphate acyltransferase (C14:0) (G3PAT140), EC 2.3.1.15
   Glycerol 3-phosphate + Myristoyl-ACP (n-C14:0ACP) -> 1-tetradecanoyl-sn-glycerol 3-phosphate + Acyl carrier protein  (cytosol)
   Genes: acpP [SSON_1114] and plsB [SSON_4221]

89. Glycerol-3-phosphate acyltransferase (C14:1) (G3PAT141), EC 2.3.1.15
   Glycerol 3-phosphate + Cis-tetradec-7-enoyl-[acyl-carrier protein] (n-C14:1) -> 1-tetradec-7-enoyl-sn-glycerol 3-phosphate + Acyl carrier protein  (cytosol)
   Genes: acpP [SSON_1114] and plsB [SSON_4221]

90. Glycerol-3-phosphate acyltransferase (C16:0) (G3PAT160), EC 2.3.1.15
   Glycerol 3-phosphate + Palmitoyl-ACP (n-C16:0ACP) -> 1-hexadecanoyl-sn-glycerol 3-phosphate + Acyl carrier protein  (cytosol)
   Genes: acpP [SSON_1114] and plsB [SSON_4221]

91. Glycerol-3-phosphate acyltransferase (C16:1) (G3PAT161), EC 2.3.1.15
   Glycerol 3-phosphate + Cis-hexadec-9-enoyl-[acyl-carrier protein] (n-C16:1) -> 1-hexadec-9-enoyl-sn-glycerol 3-phosphate + Acyl carrier protein  (cytosol)
   Genes: acpP [SSON_1114] and plsB [SSON_4221]

92. Glycerol-3-phosphate acyltransferase (C18:0) (G3PAT180), EC 2.3.1.15
   Glycerol 3-phosphate + Octadecanoyl-ACP (n-C18:0ACP) -> 1-octadecanoyl-sn-glycerol 3-phosphate + Acyl carrier protein  (cytosol)
   Genes: acpP [SSON_1114] and plsB [SSON_4221]

93. Glycerol-3-phosphate acyltransferase (C18:1) (G3PAT181), EC 2.3.1.15
   Glycerol 3-phosphate + Cis-octadec-11-enoyl-[acyl-carrier protein] (n-C18:1) -> 1-octadec-11-enoyl-sn-glycerol 3-phosphate + Acyl carrier protein  (cytosol)
   Genes: acpP [SSON_1114] and plsB [SSON_4221]

94. Phosphatidylserine syntase (n-C14:0) (PSSA140)
   CDP-1,2-ditetradecanoylglycerol + L-Serine -> CMP + H+ + Phosphatidylserine (ditetradecanoyl, n-C14:0)  (cytosol)
   Genes: pssA [SSON_2711]

95. Phosphatidylserine decarboxylase (n-C14:0) (PSD140)
   H+ + Phosphatidylserine (ditetradecanoyl, n-C14:0) -> CO2 + Phosphatidylethanolamine (ditetradecanoyl, n-C14:0)  (cytosol)
   Genes: psd [SSON_4345]

96. Lysophospholipase L2 (acyltransferase, 2-acyl-glycerophosphoglycerol, n-C12:0) (LPLIPAL2ATG120)
   2-Acyl-sn-glycero-3-phosphoglycerol (n-C12:0) + Phosphatidylglycerol (didodecanoyl, n-C12:0) -> Acyl phosphatidylglycerol (n-C12:0) + Glycerophosphoglycerol  (cytosol)
   Genes: pldB [SSON_3999]

97. Phosphatidylserine syntase (n-C12:0) (PSSA120), EC 2.7.8.8
   CDP-1,2-didodecanoylglycerol + L-Serine -> CMP + H+ + Phosphatidylserine (didodecanoyl, n-C12:0)  (cytosol)
   Genes: pssA [SSON_2711]

98. Phosphatidylserine decarboxylase (n-C12:0) (PSD120), EC 4.1.1.65
   H+ + Phosphatidylserine (didodecanoyl, n-C12:0) -> CO2 + Phosphatidylethanolamine (didodecanoyl, n-C12:0)  (cytosol)
   Genes: psd [SSON_4345]

99. Acylphosphatase (C12:0) (APH120)
   Dodecanoly-phosphate (n-C12:0) + H2O -> Dodecanoate (n-C12:0) + 2 H+ + Phosphate  (cytosol)
   Genes: SSON_0973

100. 2-acyl-glycerophospho-ethanolamine acyltransferase (n-C12:0) (2AGPEAT120)
   2-Acyl-sn-glycero-3-phosphoethanolamine (n-C12:0) + ATP + Dodecanoate (n-C12:0) -> AMP + Phosphatidylethanolamine (didodecanoyl, n-C12:0) + Diphosphate  (cytosol)
   Genes: aas [SSON_2996]

101. 2-acyl-glycerophospho-glycerol acyltransferase (n-C12:0) (2AGPGAT120)
   2-Acyl-sn-glycero-3-phosphoglycerol (n-C12:0) + ATP + Dodecanoate (n-C12:0) -> AMP + Phosphatidylglycerol (didodecanoyl, n-C12:0) + Diphosphate  (cytosol)
   Genes: aas [SSON_2996]

102. Acyl-(acyl carrier protein):phosphate acyltransferase (C14:0) (ACPPAT140)
   H+ + Myristoyl-ACP (n-C14:0ACP) + Phosphate -> Acyl carrier protein + Tetradecanoyl-phosphate (n-C14:0)  (cytosol)
   Genes: acpP [SSON_1114] and plsX [SSON_1110]

103. Acylphosphatase (C14:0) (APH140)
   H2O + Tetradecanoyl-phosphate (n-C14:0) -> 2 H+ + Phosphate + Tetradecanoate (n-C14:0)  (cytosol)
   Genes: SSON_0973

104. 2-acyl-glycerophospho-ethanolamine acyltransferase (n-C14:0) (2AGPEAT140)
   2-Acyl-sn-glycero-3-phosphoethanolamine (n-C14:0) + ATP + Tetradecanoate (n-C14:0) -> AMP + Phosphatidylethanolamine (ditetradecanoyl, n-C14:0) + Diphosphate  (cytosol)
   Genes: aas [SSON_2996]

105. 2-acyl-glycerophospho-glycerol acyltransferase (n-C14:0) (2AGPGAT140)
   2-Acyl-sn-glycero-3-phosphoglycerol (n-C14:0) + ATP + Tetradecanoate (n-C14:0) -> AMP + Phosphatidylglycerol (ditetradecanoyl, n-C14:0) + Diphosphate  (cytosol)
   Genes: aas [SSON_2996]

106. Acyl-(acyl carrier protein):phosphate acyltransferase (C14:1) (ACPPAT141)
   H+ + Phosphate + Cis-tetradec-7-enoyl-[acyl-carrier protein] (n-C14:1) -> Acyl carrier protein + Tetradecanoyl-phosphate (n-C14:1)  (cytosol)
   Genes: acpP [SSON_1114] and plsX [SSON_1110]

107. Acylphosphatase (C14:1) (APH141)
   H2O + Tetradecanoyl-phosphate (n-C14:1) -> 2 H+ + Phosphate + Tetradecenoate (n-C14:1)  (cytosol)
   Genes: SSON_0973

108. 2-acyl-glycerophospho-ethanolamine acyltransferase (n-C14:1) (2AGPEAT141)
   2-Acyl-sn-glycero-3-phosphoethanolamine (n-C14:1) + ATP + Tetradecenoate (n-C14:1) -> AMP + Phosphatidylethanolamine (ditetradec-7-enoyl, n-C14:1) + Diphosphate  (cytosol)
   Genes: aas [SSON_2996]

109. 2-acyl-glycerophospho-glycerol acyltransferase (n-C14:1) (2AGPGAT141)
   2-Acyl-sn-glycero-3-phosphoglycerol (n-C14:1) + ATP + Tetradecenoate (n-C14:1) -> AMP + Phosphatidylglycerol (ditetradec-7-enoyl, n-C14:1) + Diphosphate  (cytosol)
   Genes: aas [SSON_2996]

110. Acyl-(acyl carrier protein):phosphate acyltransferase (C16:0) (ACPPAT160)
   H+ + Palmitoyl-ACP (n-C16:0ACP) + Phosphate -> Acyl carrier protein + Hexadecanoyl-phosphate (n-C16:0)  (cytosol)
   Genes: acpP [SSON_1114] and plsX [SSON_1110]

111. Acylphosphatase (C16:0) (APH160)
   H2O + Hexadecanoyl-phosphate (n-C16:0) -> 2 H+ + Hexadecanoate (n-C16:0) + Phosphate  (cytosol)
   Genes: SSON_0973

112. 2-acyl-glycerophospho-ethanolamine acyltransferase (n-C16:0) (2AGPEAT160), EC 2.3.1.40
   2-Acyl-sn-glycero-3-phosphoethanolamine (n-C16:0) + ATP + Hexadecanoate (n-C16:0) -> AMP + Phosphatidylethanolamine (dihexadecanoyl, n-C16:0) + Diphosphate  (cytosol)
   Genes: aas [SSON_2996]

113. 2-acyl-glycerophospho-glycerol acyltransferase (n-C16:0) (2AGPGAT160)
   2-Acyl-sn-glycero-3-phosphoglycerol (n-C16:0) + ATP + Hexadecanoate (n-C16:0) -> AMP + Phosphatidylglycerol (dihexadecanoyl, n-C16:0) + Diphosphate  (cytosol)
   Genes: aas [SSON_2996]

114. Acyl-(acyl carrier protein):phosphate acyltransferase (C16:1) (ACPPAT161)
   H+ + Cis-hexadec-9-enoyl-[acyl-carrier protein] (n-C16:1) + Phosphate -> Acyl carrier protein + Hexadecanoyl-phosphate (n-C16:1)  (cytosol)
   Genes: acpP [SSON_1114] and plsX [SSON_1110]

115. Acylphosphatase (C16:1) (APH161)
   H2O + Hexadecanoyl-phosphate (n-C16:1) -> 2 H+ + Hexadecenoate (n-C16:1) + Phosphate  (cytosol)
   Genes: SSON_0973

116. 2-acyl-glycerophospho-ethanolamine acyltransferase (n-C16:1) (2AGPEAT161)
   2-Acyl-sn-glycero-3-phosphoethanolamine (n-C16:1) + ATP + Hexadecenoate (n-C16:1) -> AMP + Phosphatidylethanolamine (dihexadec-9enoyl, n-C16:1) + Diphosphate  (cytosol)
   Genes: aas [SSON_2996]

117. 2-acyl-glycerophospho-glycerol acyltransferase (n-C16:1) (2AGPGAT161)
   2-Acyl-sn-glycero-3-phosphoglycerol (n-C16:1) + ATP + Hexadecenoate (n-C16:1) -> AMP + Phosphatidylglycerol (dihexadec-9-enoyl, n-C16:1) + Diphosphate  (cytosol)
   Genes: aas [SSON_2996]

118. Acyl-(acyl carrier protein):phosphate acyltransferase (C18:0) (ACPPAT180)
   H+ + Octadecanoyl-ACP (n-C18:0ACP) + Phosphate -> Acyl carrier protein + Octadecanoyl-phosphate (n-C18:0)  (cytosol)
   Genes: acpP [SSON_1114] and plsX [SSON_1110]

119. Acylphosphatase (C18:0) (APH180)
   H2O + Octadecanoyl-phosphate (n-C18:0) -> 2 H+ + Octadecanoate (n-C18:0) + Phosphate  (cytosol)
   Genes: SSON_0973

120. 2-acyl-glycerophospho-ethanolamine acyltransferase (n-C18:0) (2AGPEAT180), EC 2.3.1.40
   2-Acyl-sn-glycero-3-phosphoethanolamine (n-C18:0) + ATP + Octadecanoate (n-C18:0) -> AMP + Phosphatidylethanolamine (dioctadecanoyl, n-C18:0) + Diphosphate  (cytosol)
   Genes: aas [SSON_2996]

121. 2-acyl-glycerophospho-glycerol acyltransferase (n-C18:0) (2AGPGAT180)
   2-Acyl-sn-glycero-3-phosphoglycerol (n-C18:0) + ATP + Octadecanoate (n-C18:0) -> AMP + Phosphatidylglycerol (dioctadecanoyl, n-C18:0) + Diphosphate  (cytosol)
   Genes: aas [SSON_2996]

122. Acyl-(acyl carrier protein):phosphate acyltransferase (C18:1) (ACPPAT181)
   H+ + Cis-octadec-11-enoyl-[acyl-carrier protein] (n-C18:1) + Phosphate -> Acyl carrier protein + Octadecanoyl-phosphate (n-C18:1)  (cytosol)
   Genes: acpP [SSON_1114] and plsX [SSON_1110]

123. Acylphosphatase (C18:1) (APH181)
   H2O + Octadecanoyl-phosphate (n-C18:1) -> 2 H+ + Octadecenoate (n-C18:1) + Phosphate  (cytosol)
   Genes: SSON_0973

124. 2-acyl-glycerophospho-ethanolamine acyltransferase (n-C18:1) (2AGPEAT181)
   2-Acyl-sn-glycero-3-phosphoethanolamine (n-C18:1) + ATP + Octadecenoate (n-C18:1) -> AMP + Phosphatidylethanolamine (dioctadec-11-enoyl, n-C18:1) + Diphosphate  (cytosol)
   Genes: aas [SSON_2996]